cytidylyl molybdenum cofactor biosynthesis (MetaCyc pathway; reactions matched in BKMS-react)

1. CTP + MoO2(OH)Dtpp-mP = diphosphate + MoO2(OH)Dtpp-mCDP
   enzyme: molybdenum cofactor cytidylyltransferase (EC 2.7.7.76) [Escherichia coli K-12 mocA]; molybdenum cofactor guanylyltransferase (EC 2.7.7.77) [Escherichia coli K-12 mobA; Bacillus subtilis subsp. subtilis str. 168 mobA]
   note: natural substrates
   ids: MetaCyc RXN0-6254; SABIO-RK 15295,15314; BRENDA BR49474
Gene names in square brackets are Swiss-Prot proteins with that EC number.